MNXR136897: acyl-acp hydrolase (c16:1(c7))

Reaction: cis-hexadec-7-enoate (MNXM5089) + ACP (MNXM740696) = cis-hexadec-7-enoyl-acp (MNXM6217) + H2O (WATER)
Not balanced or not checked.

The same reaction in each source database:
- ModelSEED rxn12320 (acyl-acp hydrolase (c16:1(c7)); C16:1(C7)-ACP-HYDROLASE-RXN): H2O + cis-hexadec-7-enoyl-acp = ACP + cis-hexadec-7-enoate
